Biotin biosynthesis in Cutibacterium acnes (strain SK137) (Propionibacterium acnes)

Class: Cofactor biosynthesis

Member: Biotin biosynthesis bifunctional protein BioWF, gene HMPREF0675_4919, UniProt D4H9Y2, EC 6.2.1.14, 2.3.1.47
  heptanedioate + ATP + CoA = 6-carboxyhexanoyl-CoA + AMP + diphosphate [RHEA:14781]
  6-carboxyhexanoyl-[ACP] + L-alanine + H(+) = (8S)-8-amino-7-oxononanoate + holo-[ACP] + CO2 [RHEA:42288]
  Cofactors: Mg(2+), pyridoxal 5'-phosphate
